EC 1, Oxidoreductases (SABIO-RK enzyme)
Class: Oxidoreductases

Reactions measured:
- O2 + 6-Deoxyerythronolide B <-> Erythronolide B
- Riboflavin-5-phosphate + Phenyllactate <-> Phenylpyruvate + Reduced FMN
- Riboflavin-5-phosphate + Mandelate <-> Reduced FMN + alpha-Oxo-benzeneacetic acid
- Riboflavin-5-phosphate + Indolelactate <-> Reduced FMN + Indolepyruvate
- Riboflavin-5-phosphate + Indoleglycolate <-> Reduced FMN + Indoleglyoxylate
- O2 + Reduced FMN <-> Riboflavin-5-phosphate + H2O2
- Riboflavin-5-phosphate + 4-Chloromandelate <-> Reduced FMN + 4-Chloro-2-Oxobenzeneacetic acid
- Riboflavin-5-phosphate + 2-Hydroxyvalerate <-> 2-Oxopentanoate + Reduced FMN
- Riboflavin-5-phosphate + 2-Hydroxyoctanoate <-> Reduced FMN + 2-Oxooctanoate
- Riboflavin-5-phosphate + 2-Hydroxyisocaproate <-> 4-Methyl-2-oxopentanoate + Reduced FMN
- Riboflavin-5-phosphate + 2-Hydroxyhexanoate <-> 2-Oxohexanoate + Reduced FMN
- Riboflavin-5-phosphate + 2-Hydroxybutyrate <-> 2-Oxobutyrate + Reduced FMN
- Riboflavin-5-phosphate + 2-Hydroxy-3-butynoate <-> Reduced FMN + 2-Oxo-3-butynoate
- L-Malate <-> CO2 + L-Lactate
- NADPH + Coniferyl acetate <-> NADP+ + Acetate + Isoeugenol
- NADPH + Coniferyl acetate <-> NADP+ + Acetate + Eugenol
- NADH + H+ + Indigocarmine <-> NAD+ + Leucoindigocarmine
- NADH + H+ + Lawsone <-> NAD+ + Leucolawsone
- NADH + H+ + Indigo <-> NAD+ + Leucoindigo
- H+ + NADPH + 2,6-Dichloroindophenol <-> NADP+ + Reduced 2,6-dichlorophenolindophenol
- H+ + NADPH + Succinate semialdehyde <-> NADP+ + 4-Hydroxybutanoate
- H+ + NADPH + 2-Carboxybenzaldehyde <-> NADP+ + 2-(Hydroxymethyl)benzoic acid
- H+ + NADPH + 2-Nitrobenzaldehyde <-> NADP+ + 2-Nitrobenzyl alcohol
- H+ + NADPH + 9,10-Phenanthroquinone <-> NADP+ + Phenanthrene-9,10-diol
- H+ + NADPH + 16-Ketoestrone <-> NADP+ + 16-Hydroxyestrone
- H+ + NADPH + Isatin <-> NADP+ + 2,3-Dihydroxyindole
- H+ + NADPH + p-Nitrobenzaldehyde <-> NADP+ + p-Nitrobenzyl alcohol
- O2 + Erythromycin <-> H2O + Formaldehyde + N-Demethyl erythromycin
- O2 + 4-Methoxymandelate <-> H2O + CO2 + p-Anisaldehyde
- NADPH + 2 Hexacyanoferrate(III) <-> H+ + NADP+ + 2 Hexacyanoferrate(II)
- NADH + 2 Hexacyanoferrate(III) <-> NAD+ + H+ + 2 Hexacyanoferrate(II)
- H+ + NADPH + O2 + 3-Methylorcinaldehyde <-> H2O + NADP+ + 2-Hydroxy-6-(hydroxymethylene)-2,5-dimethylcyclohex-4-ene-1,3-dione
- NADH + H+ + O2 + 3-Methylorcinaldehyde <-> NAD+ + H2O + 2-Hydroxy-6-(hydroxymethylene)-2,5-dimethylcyclohex-4-ene-1,3-dione
- H+ + NADPH + O2 + Protuboxepin A <-> H2O + NADP+ + 15-epi-Oxepinamide E